MNXR169800: reaction in the MetaNetX namespace

Reaction: 5-hydroxy-octadecanoate + (9Z)-hexadecenoate + H(+) = 5-(9Z-hexadecenoyloxy)-octadecanoate + H2O
Mass and charge balanced.
Compounds:
- 5-hydroxy-octadecanoate (MNXM104655; chebi:136370), C18H35O3, charge -1, SMILES CCCCCCCCCCCCCC(O)CCCC(=O)[O-]
- (9Z)-hexadecenoate (MNXM1107900; chebi:32372), C16H29O2, charge -1, SMILES CCCCCC/C=C\CCCCCCCC(=O)[O-]
- H(+) (MNXM1; mnx:PROTON), H, charge 1, SMILES [H+]
- 5-(9Z-hexadecenoyloxy)-octadecanoate (MNXM163210; chebi:136369), C34H63O4, charge -1, SMILES CCCCCC/C=C\CCCCCCCC(=O)OC(CCCCCCCCCCCCC)CCCC(=O)[O-]
- H2O (WATER; mnx:WATER), H2O, charge 0, SMILES [H]O[H]

The same reaction in each source database:
- Rhea 52092: 5-(9Z-hexadecenoyloxy)-octadecanoate + H2O = 5-hydroxy-octadecanoate + (9Z)-hexadecenoate + H(+)
